Text mining of the figure suggests these Homo sapiens genes: AGO4, NRG1, SAG, TF

Caption: Extreme resistance to viruses in potato and soybean hosts. The potato antiviral extreme resistance response to Potato virus X (PVX) is conferred by Rx1 in potato (A) and extreme resistance to soybean mosaic virus (SMV) is conferred by genes within the Rsv1 locus in soybean (B). The first step in immune activation in either pathway relies on an nucleotide-binding leucine-rich repeat protein (NLR) protein, Rx1 in potato (A) or an Rsv1 protein in soybean (B), directly or indirectly recognizing a pathogen-produced effector protein. The PVX coat protein is likely recognized after binding a RANGAP 2 (Rg2) protein “guarded” by Rx1, although this relationship is yet to be experimentally validated. After pathogen recognition, the activated (ATP-bound) Rx1 then translocates to the nucleus, at which point it binds a GOLDEN 2-LIKE transcription factor (GLK). The activity of Rx1-GLK complex is likely negatively regulated by a bromodomain-containing protein (DBCP). The Rx1-GLK complex binds DNA and may regulate expression of defense genes associated with the extreme resistance phenotype, although the genes that Rx1-GLK regulates are not known. The activated Rx1 protein relies on helper NLR proteins (NRC1, NRC2, and NRC3) to transmit an immune response. Rx1-mediated extreme resistance causes translational arrest of the PVX genome to occur, possibly through involvement of ARGONAUTE 4. (B) The SMV Helper-component protease (HC-Pro) or P3 protein is recognized directly or indirectly by an Rsv1 protein. Gene silencing of ENHANCED DISEASE SUSCEPTIBLITY 1 (EDS1), PHYTOALEXIN-DEFICIENT 4 (PAD4), JASMONIC ACID-AMINO ACID SYNTHETASE (JAR1), or ENHANCED DISEASE RESISTANCE 1 (EDR1) abrogates the resistance response. Similarly, silencing of WRKY3 and WRKY6 disables resistance. In these diagrams, experimentally validated proteins involved in extreme resistance are highlighted, while proteins not validated but likely involved in extreme resistance responses are faded and have a dashed outline.
Paper: Extreme Resistance to Viruses in Potato and Soybean. Brian T. Ross, et al. Front Plant Sci. 2021;12:658981. PMC8056081, Figure 1
Pathway figure: Extreme resistance to viruses in potato and soybean hosts
